Organism: Caldanaerobacter subterraneus subsp. tengcongensis (strain DSM 15242 / JCM 11007 / NBRC 100824 / MB4) (Thermoanaerobacter tengcongensis)

Sub-pathway: protein N(6)-(lipoyl)lysine from octanoyl-[acyl-carrier-protein]
Step 1 of 2: Octanoyltransferase, gene lipB (TTE1673), UniProt Q8R9E0, EC 2.3.1.181
  octanoyl-[ACP] + L-lysyl-[protein] = N(6)-octanoyl-L-lysyl-[protein] + holo-[ACP] + H(+) [RHEA:17665]
  Location: Cytoplasm
  Function: Catalyzes the transfer of endogenously produced octanoic acid from octanoyl-acyl-carrier-protein onto the lipoyl domains of lipoate-dependent enzymes. Lipoyl-ACP can also act as a substrate although octanoyl-ACP is likely to be the physiological substrate.
  Evidence for the pathway: by sequence model
Step 2 of 2: Lipoyl synthase, gene lipA (TTE1672), UniProt Q8R9E1, EC 2.8.1.8
  [[Fe-S] cluster scaffold protein carrying a second [4Fe-4S](2+) cluster] + N(6)-octanoyl-L-lysyl-[protein] + 2 oxidized [2Fe-2S]-[ferredoxin] + 2 S-adenosyl-L-methionine + 4 H(+) = [[Fe-S] cluster scaffold protein] + N(6)-[(R)-dihydrolipoyl]-L-lysyl-[protein] + 4 Fe(3+) + 2 hydrogen sulfide + 2 5'-deoxyadenosine + 2 L-methionine + 2 reduced [2Fe-2S]-[ferredoxin] [RHEA:16585]
  Cofactors: [4Fe-4S] cluster
  Location: Cytoplasm
  Evidence for the pathway: by sequence model

Pathway: protein lipoylation via endogenous pathway (protein modification) in Caldanaerobacter subterraneus subsp. tengcongensis (strain DSM 15242 / JCM 11007 / NBRC 100824 / MB4) (Thermoanaerobacter tengcongensis).
